Organism: Arabidopsis thaliana
Source: PlantGSEA

Genes (44):
- AGL16 (AGAMOUS-like 16)
- AGO1 (Stabilizer of iron transporter SufD / Polynucleotidyl transferase)
- AGO2 (Argonaute family protein)
- AP2 (Integrase-type DNA-binding superfamily protein)
- APS1 (ATP sulfurylase 1)
- APS4 (Pseudouridine synthase/archaeosine transglycosylase-like family protein)
- ARF10 (auxin response factor 10)
- ARF17 (auxin response factor 17)
- ARF6 (auxin response factor 6)
- ARF8 (auxin response factor 8)
- AT1G11810 (F-box associated ubiquitination effector family protein)
- AT1G62910 (Pentatricopeptide repeat (PPR) superfamily protein)
- AT1G63080 (Pentatricopeptide repeat (PPR) superfamily protein)
- AT1G63130 (Tetratricopeptide repeat (TPR)-like superfamily protein)
- AT1G76810 (eukaryotic translation initiation factor 2 (eIF-2) family protein)
- AT3G22470 (Pentatricopeptide repeat (PPR) superfamily protein)
- AT3G23690 (basic helix-loop-helix (bHLH) DNA-binding superfamily protein)
- AT5G60760 (P-loop containing nucleoside triphosphate hydrolases superfamily protein)
- CHX18 (cation/H+ exchanger 18)
- CSD2 (copper/zinc superoxide dismutase 2)
- GRF1 (general regulatory factor 1)
- HAM1
- HAM2 (histone acetyltransferase of the MYST family 2)
- HB-8 (homeobox-leucine zipper protein ATHB-8)
- LCR (Galactose oxidase/kelch repeat superfamily protein)
- MYB33 (myb domain protein 33)
- MYB65 (myb domain protein 65)
- NF-YA1 (nuclear factor Y, subunit A1)
- NF-YA8 (nuclear factor Y, subunit A8)
- NLA (SPX (SYG1/Pho81/XPR1) domain-containing protein)
- PHB (Homeobox-leucine zipper family protein / lipid-binding START domain-containing protein)
- PHO2 (phosphate 2)
- PHV (Homeobox-leucine zipper family protein / lipid-binding START domain-containing protein)
- REV (Homeobox-leucine zipper family protein / lipid-binding START domain-containing protein)
- SPL15 (squamosa promoter binding protein-like 15)
- SPL2
- SPL9 (squamosa promoter binding protein-like 9)
- SULTR2;1 (slufate transporter 2;1)
- SUVH6 (SU(VAR)3-9 homolog 6)
- TAS3 (ncRNA)
- TCP3 (TEOSINTE BRANCHED 1, cycloidea and PCF transcription factor 3)
- TCP4 (TCP family transcription factor 4)
- TOE2 (target of early activation tagged (EAT) 2)
- TOE3 (target of early activation tagged (EAT) 3)

Up-miRNA targets significantly up-regulated at least two-fold in dcl1 early globular embryos relative to wild-type (Table S1 PubmedID:21123653)

Gene list: NODINE_DCL1-EARLY-GLOBULAR-EMBRYOS/WT_UP
Arabidopsis embryos lacking DICER-LIKE1 (DCL1), which is required for microRNA (miRNA) biogenesis, arrest early in development. To assess the functions of embryonic miRNAs, we determined the developmental and molecular consequences of DCL1 loss. We found that DCL1 is required for cell differentiation events as early as the eight-cell stage and soon thereafter for proper division of the hypophysis and subprotoderm cells. By the early globular (กซ32-cell) stage, dcl1-null mutant embryos overexpress กซ50 miRNA targets. In dcl1 eight-cell embryos, the two most up-regulated targets are those of miR156 and encode SPL10 and SPL11 transcription factors. SPL10 and SPL11 are derepressed >150-fold in dcl1 embryos and are redundantly required for the dcl1 early patterning defects. Moreover, as early as the eight-cell stage, miR156-mediated repression of zygotic SPL transcripts prevents premature accumulation of transcripts from genes normally induced during the embryonic maturation phase. Thus, the first perceptible molecular function of plant embryonic miRNAs is the opposite of that in vertebrates; in vertebrates, miRNAs sharpen the first developmental transition, whereas in plants, they forestall developmental transitions by repressing mRNAs that act later. We propose that, by preventing precocious expression of differentiation-promoting transcription factors, miRNAs enable proper embryonic patterning
Authors: Liming Lai and Xijin Ge
Collection: Literature
